AMP biosynthesis via de novo pathway in Rhodopseudomonas palustris (strain HaA2)

Class: Purine metabolism

Sub-pathway: AMP from IMP
Step 1 of 2: Adenylosuccinate synthetase, gene purA (RPB_1330), UniProt Q2J0H0, EC 6.3.4.4
  IMP + L-aspartate + GTP = N(6)-(1,2-dicarboxyethyl)-AMP + GDP + phosphate + 2 H(+) [RHEA:15753]
  Cofactors: Mg(2+)
  Location: Cytoplasm
  Function: Plays an important role in the de novo pathway of purine nucleotide biosynthesis. Catalyzes the first committed step in the biosynthesis of AMP from IMP.
  Evidence for the pathway: by sequence model
